microRNA: hsa-miR-520b
Species: Homo sapiens
Database: miRTarBase
Content: experimentally tested microRNA to target interactions; genes are those of the organism named

Repressed targets with strong evidence (10):
- ATF5 (activating transcription factor 5): Luciferase reporter assay, qRT-PCR; PMID 32603335
- CCND1 (cyclin D1): Luciferase reporter assay (site ACCAUUCCAUUUCCAAGCAUUU); PMID 22319632
- CD46 (CD46 molecule): ELISA, Luciferase reporter assay, qRT-PCR, Western blot, Reporter assay;Western blot;qRT-PCR;Other (site AAAUAUAGCUCAGGUAGCGCUUU, AAAUAUAGCUCAGGUUCGUGUUU); PMID 20574151
- CDKN1A (cyclin dependent kinase inhibitor 1A): qRT-PCR, Luciferase reporter assay, Western blot; PMID 20190813
- CXCL8 (C-X-C motif chemokine ligand 8): B-globin reporter assay, ELISA, Immunohistochemistry, Microarray, qRT-PCR, Western blot; PMID 21343296
- EGFR (epidermal growth factor receptor): Immunohistochemistry, Luciferase reporter assay, qRT-PCR, Western blot; PMID 27997901
- LAMTOR5 (late endosomal/lysosomal adaptor, MAPK and MTOR activator 5): ChIP-seq, ELISA, Immunohistochemistry, Microarray, qRT-PCR, Western blot (site CCAUUCUUUAAUGUGCAUUAGGCACUUU); PMID 21343296
- MAP3K2 (mitogen-activated protein kinase kinase kinase 2): Luciferase reporter assay (site GGUUCAGAGAGAUAAAGCACUUU); PMID 22319632
- MICA (MHC class I polypeptide-related sequence A): flow, Luciferase reporter assay, qRT-PCR (site AACAGAGAAAATAAAAGCACTTAT, TGCCTGGATCTCACAAGCACTTTC); PMID 19109132
- PFKP (phosphofructokinase, platelet): Luciferase reporter assay, qRT-PCR, Western blot (site TTATCAGCACTTT, AAAGUGCUUCCCUUUUAGAGGG); PMID 23389994

Weak evidence from HITS-CLIP, PMID 19536157 (10):
FAHD1, KBTBD6, ZNF454, ACOX1, GOLGA2, FAM114A1, ZBED1, MAPKAPK5, ADAM17, CDIPT

Weak evidence from HITS-CLIP, PMID 21572407 (1):
- PCNX2 (pecanex 2)

Weak evidence from HITS-CLIP, PMID 22927820 (7):
STAC2, MTMR9, HAS2, SLC35F6, ENTPD4, LIAS, CCDC30

Weak evidence from HITS-CLIP, PMID 23313552 (125):
ABCG8 ABHD18 ACOT9 ANKS4B APEX2 ASB16 ATP1B3 BCAS4 BHMT2 BKGD C14orf119 C1orf50 CAPZA2 CCDC125 CCDC198 CCL5 CD28 CEP104 CFAP68 CPT1A CXorf38 DCTN5 DDI2 DNAJB13 DNAJB4
DNAL1 DRAXIN EIF2B2 ESR2 F2RL1 FAAP24 FKBP14 FOXRED2 GDF5-AS1 GEMIN8 GNB5 GPR137B GPRIN3 GTF2H3 GTF2IRD2 GTF2IRD2B H2BC11 HOOK3 HS3ST1 IRAK4 ISCA2 KCND3 KCNK6 KLHL27 LDHD
LGSN LINC00598 LRIF1 LRRD1 LY6G5B MAN2B2 MANEAL METTL8 MINK1 MSH3 MSRB2 MTRFR MYLK3 MYO1F MYPN NOL9 NUDT3 NUGGC OCIAD1 ORAI2 PARD3 PDE4C PDHB PIGO PRPF4
PRXL2A PTGIS QRFPR RABGAP1L RBM41 RFK RNF115 RNF19B RNF34 RPL14 RTN2 SANBR SERINC1 SF3B3 SGTB SH3BP5 SLC1A5 SLC25A33 SLC35F5 SLC6A4 SLC7A11 SPRING1 STX4 SUGP1 SYNPO2L
TENT4B THEM4 TIMM10 TLR7 TMEM127 TMOD3 TNIP3 TRAF3IP2 TRIOBP TSPAN6 UBE2V2 UBOX5 USP15 VPS53 WWC1 XTBD1 ZMAT3 ZNF174 ZNF347 ZNF426 ZNF446 ZNF578 ZNF665 ZNF7 ZYG11A

Weak evidence from HITS-CLIP, PMID 23706177 (6):
- ABI2 (abl interactor 2)
- ZNF785 (zinc finger protein 785)
- RMND1 (required for meiotic nuclear division 1 homolog)
- N4BP2L2 (NEDD4 binding protein 2 like 2)
- RAB42 (RAB42, member RAS oncogene family)
- WDR73 (WD repeat domain 73)

Weak evidence from HITS-CLIP, PMID 23824327 (30):
- APOH (apolipoprotein H)
- C15orf40 (chromosome 15 open reading frame 40)
- CBX5 (chromobox 5)
- CHCHD5 (coiled-coil-helix-coiled-coil-helix domain containing 5)
- CYB5A (cytochrome b5 type A)
- DEGS1 (delta 4-desaturase, sphingolipid 1)
- ELOC (elongin C)
- ESR1 (estrogen receptor 1)
- FBXL2 (F-box and leucine rich repeat protein 2)
- FEM1A (fem-1 homolog A)
- GATAD1 (GATA zinc finger domain containing 1)
- GTF2H2C (GTF2H2 family member C)
- H2BC8 (H2B clustered histone 8)
- ICA1L (islet cell autoantigen 1 like)
- LSM3 (LSM3 homolog, U6 small nuclear RNA and mRNA degradation associated)
- MELK (maternal embryonic leucine zipper kinase)
- MFSD2A (MFSD2 lysolipid transporter A, lysophospholipid)
- OSTM1 (osteoclastogenesis associated transmembrane protein 1)
- PNRC1 (proline rich nuclear receptor coactivator 1)
- POLM (DNA polymerase mu)
- POLR3F (RNA polymerase III subunit F)
- RANGAP1 (Ran GTPase activating protein 1)
- SEC23B (SEC23 homolog B, COPII component)
- SLC35H1 (solute carrier family 35 member H1)
- SPCS1 (signal peptidase complex subunit 1)
- SPIB (Spi-B transcription factor)
- SRCAP (Snf2 related CREBBP activator protein)
- TM4SF5 (transmembrane 4 L six family member 5)
- WDR53 (WD repeat domain 53)
- ZNF554 (zinc finger protein 554)

Weak evidence from HITS-CLIP, PMID 24906430 (1):
- MYH9 (myosin heavy chain 9)

Weak evidence from HITS-CLIP, PMID 27418678 (11):
C17orf75, DCPH1, DNAAF10, FAM241A, LRRC58, MPPE1, MRPS10, OLAH, SON, SP2, ZNF786

Weak evidence from PAR-CLIP, HITS-CLIP, PMID 21572407 (1):
ULK1

Weak evidence from PAR-CLIP, PMID 20371350 (16):
AGMAT C18orf32 CCDC6 CLIP4 COX6B1 CRK HAUS8 KBTBD2 KLHL21 NR2F2 POU2F1 PRRG4 PSD3 RBM12B RPL17-C18orf32 ZBTB18

Weak evidence from PAR-CLIP, PMID 21572407 (34):
- HSPA4L (heat shock protein family A (Hsp70) member 4 like)
- F2RL3 (F2R like thrombin or trypsin receptor 3)
- TMEM100 (transmembrane protein 100)
- HSPA13 (heat shock protein family A (Hsp70) member 13)
- TNKS2 (tankyrase 2)
- RGMB (repulsive guidance molecule BMP co-receptor b)
- SH3GLB1 (SH3 domain containing GRB2 like, endophilin B1)
- SAMD8 (sterile alpha motif domain containing 8)
- SAMD12 (sterile alpha motif domain containing 12)
- GDF11 (growth differentiation factor 11)
- MASTL (microtubule associated serine/threonine kinase like)
- FAABTP (fatty acid amide binding transmembrane protein)
- SNAP47 (synaptosome associated protein 47)
- POLR3A (RNA polymerase III subunit A)
- DAD1 (defender against cell death 1)
- LCLAT1 (lysocardiolipin acyltransferase 1)
- MBNL3 (muscleblind like splicing regulator 3)
- FOXJ2 (forkhead box J2)
- GATA6 (GATA binding protein 6)
- TFAP4 (transcription factor AP-4)
- PTPDC1 (protein tyrosine phosphatase domain containing 1)
- LIN52 (lin-52 DREAM MuvB core complex component)
- GLO1 (glyoxalase I)
- SATB2 (SATB homeobox 2)
- DNAJB14 (DnaJ heat shock protein family (Hsp40) member B14)
- PRKACB (protein kinase cAMP-activated catalytic subunit beta)
- MED17 (mediator complex subunit 17)
- RHOC (ras homolog family member C)
- HOXB3 (homeobox B3)
- ZNF805 (zinc finger protein 805)
- SIK1 (salt inducible kinase 1)
- DIS3L (DIS3 like exosome 3'-5' exoribonuclease)
- FAM89A (family with sequence similarity 89 member A)
- EIF2S1 (eukaryotic translation initiation factor 2 subunit alpha)

Weak evidence from PAR-CLIP, PMID 22012620 (62):
- MBNL1 (muscleblind like splicing regulator 1)
- MCUR1 (mitochondrial calcium uniporter regulator 1)
- TXK (TXK tyrosine kinase)
- DPP8 (dipeptidyl peptidase 8)
- TIMM17A (translocase of inner mitochondrial membrane 17A)
- LIMA1 (LIM domain and actin binding 1)
- ADAT2 (adenosine deaminase tRNA specific 2)
- ABHD15 (abhydrolase domain containing 15)
- FBXL7 (F-box and leucine rich repeat protein 7)
- NME6 (NME/NM23 nucleoside diphosphate kinase 6)
- SLAIN2 (SLAIN family member 2)
- KREMEN1 (kringle containing transmembrane protein 1)
- NHSL2 (NHS like 2)
- SUZ12 (SUZ12 polycomb repressive complex 2 subunit)
- TNFRSF10B (TNF receptor superfamily member 10b)
- RPRD2 (regulation of nuclear pre-mRNA domain containing 2)
- SAR1B (secretion associated Ras related GTPase 1B)
- UNK (unk zinc finger)
- ZNF385A (zinc finger protein 385A)
- IRF2 (interferon regulatory factor 2)
- KCNJ8 (potassium inwardly rectifying channel subfamily J member 8)
- DPYSL2 (dihydropyrimidinase like 2)
- PIGA (phosphatidylinositol glycan anchor biosynthesis class A)
- MAP1B (microtubule associated protein 1B)
- HABP4 (hyaluronan binding protein 4)
- DLGAP5 (DLG associated protein 5)
- SERF1B (small EDRK-rich factor 1B)
- ICMT (isoprenylcysteine carboxyl methyltransferase)
- CCND2 (cyclin D2)
- HAS3 (hyaluronan synthase 3)
- RNASEH1 (ribonuclease H1)
- LEFTY1 (left-right determination factor 1)
- EEIG2 (EEIG family member 2)
- CCSAP (centriole, cilia and spindle associated protein)
- FHDC1 (FH2 domain containing 1)
- PAK2 (p21 (RAC1) activated kinase 2)
- ZNF532 (zinc finger protein 532)
- PALS1 (protein associated with LIN7 1, MAGUK p55 family member)
- ETNK1 (ethanolamine kinase 1)
- PER1 (period circadian regulator 1)
- BTG1 (BTG anti-proliferation factor 1)
- ZNF264 (zinc finger protein 264)
- IGF1R (insulin like growth factor 1 receptor)
- ARL10 (ARF like GTPase 10)
- CLCN3 (Cl-/H+ antiporter 3)
- KLF3 (KLF transcription factor 3)
- CECR2 (CECR2 histone acetyl-lysine reader)
- REST (RE1 silencing transcription factor)
- HMBOX1 (homeobox containing 1)
- GALNT3 (polypeptide N-acetylgalactosaminyltransferase 3)
- EXO5 (exonuclease 5)
- INO80D (INO80 complex subunit D)
- TIPE1 (TNF alpha induced protein 8 like 1)
- ELAVL2 (ELAV like RNA binding protein 2)
- CUL3 (cullin 3)
- AVL9 (AVL9 cell migration associated)
- RASGEF1A (RasGEF domain family member 1A)
- HIVEP2 (HIVEP zinc finger 2)
- ATP6V1C1 (ATPase H+ transporting V1 subunit C1)
- SERF1A (small EDRK-rich factor 1A)
- HADHB (hydroxyacyl-CoA dehydrogenase trifunctional multienzyme complex subunit beta)
- BRI3BP (BRI3 binding protein)

Weak evidence from PAR-CLIP, PMID 22100165 (13):
- ABLIM1 (actin binding LIM protein 1)
- ATAD2 (ATPase family AAA domain containing 2)
- BACH1 (BTB domain and CNC homolog 1)
- CADM2 (cell adhesion molecule 2)
- EMC1 (ER membrane protein complex subunit 1)
- FAM9C (family with sequence similarity 9 member C)
- FGF7 (fibroblast growth factor 7)
- HIP1 (huntingtin interacting protein 1)
- IFFO1 (intermediate filament family orphan 1)
- ITGA2 (integrin subunit alpha 2)
- MACIR (macrophage immunometabolism regulator)
- SORCS2 (sortilin related VPS10 domain containing receptor 2)
- TSR1 (TSR1 ribosome maturation factor)

Weak evidence from PAR-CLIP, PMID 22291592 (4):
- DDR2 (discoidin domain receptor tyrosine kinase 2)
- FEM1C (fem-1 homolog C)
- MORC1 (MORC family CW-type zinc finger 1)
- SNX5 (sorting nexin 5)

Weak evidence from PAR-CLIP, PMID 23446348 (74):
AGO3 TAOK1 HMGB1 BCL2L2 CNKSR3 SBNO1 GINS4 MIXL1 KCNA7 GABPB1 FANCA NR2C2 SERF2 PPP1R14C PLA2G12A IPO9 PARP1 TMEM38A PRIM1 ZNF12 MFN1 CRISPLD2 YOD1 FZD9 WEE1
TNRC6B IFNAR2 NR2F6 BMP8B KIF6 MFAP2 MCM7 FOXK1 ELK4 FXYD5 C9orf40 PDPK1 FOXK2 TMEM134 NFIB TTC9 EFCAB11 RAB11FIP1 CEP72 WSB1 HNRNPR CREB1 QSOX1 GIGYF1 GRK7
HYPK DNAJC10 CREBRF NEK8 RESF1 ZNF682 SOCS5 MED16 KCNMB1 GPR157 GPR155 CYCS ZNF514 CMPK1 MED18 COX19 CAVIN1 DCTN6 SLC28A1 ZNF317 UBN2 UBXN2A YIPF4 CRCP

Weak evidence from PAR-CLIP, PMID 23592263 (28):
APH1A, ARID4B, BLCAP, BSCL2, CAPRIN2, COX10, CSNK1A1, DAZAP2, DUSP2, ERGIC2, FHIP2A, FZD6, KIAA0513, KIF13A, KPNA2, LPAR2, MARK2, MIGA2, MKNK2, MYO1D, NR1D2, RAB22A, SLC22A23, SPRED1, ZBTB33,
ZBTB34, ZFYVE26, ZNFX1

Weak evidence from PAR-CLIP, PMID 24398324 (3):
RBBP6, SUCO, TXNIP

Weak evidence from PAR-CLIP, PMID 26701625 (7):
KLHL8, KLHDC10, SBF1, PLEKHM1, SYNJ2BP, RAB3IP, COX6C

Weak evidence from PAR-CLIP, PMID 27292025 (13):
DPP9, DSTYK, GCNT3, GRB10, HNRNPUL1, ISY1, KPNA6, LRCH3, NDUFAF3, SLC12A6, TRIM65, VAMP3, ZNF70
